Reactions and enzymes of one metabolic pathway
1. ATP + H2O + arsenite[side 1] = ADP + phosphate + arsenite[side 2]
   enzyme: arsenite-transporting ATPase (EC 7.3.2.7)
   note: natural substrates
   ids: MetaCyc 3.6.3.16-RXN; BRENDA BR22784
2. roxarsone (III) + dioxygen + H+ + reduced two electron carrier = arsenous acid + 4-hydroxy-3-nitrocyclohexa-2,5-dien-1-one + oxidized electron carrier
   enzyme:  (EC 1.13.11.M19)
   note: The product of this reaction was reported to be 2-nitrohydroquinone |CITS: [28936873]|. However, for the reaction to be balanced, the immediate product of the enzyme must be |FRAME: CPD-22661|.; natural substrates, generic
   ids: MetaCyc RXN-21021
Gene names in square brackets are Swiss-Prot proteins with that EC number.

Pathway: roxarsone degradation I (MetaCyc pathway; reactions matched in BKMS-react)